columbamine oxidase
EC 1.21.3.2
Class: Oxidoreductases > Catalysing the reaction X-H + Y-H = X-Y > With oxygen as acceptor
Systematic name: columbamine:oxygen oxidoreductase (cyclizing)
Also called: berberine synthase

Reaction:
- 2 columbamine + O2 = 2 berberine + 2 H2O

Reactions in KEGG:
- 2 Columbamine + Oxygen <=> 2 Berberine + 2 H2O (R00044)

Substrates:
- columbamine; O2

Products:
- berberine; H2O

Pathways:
- Isoquinoline alkaloid biosynthesis (map00950)
- Biosynthesis of secondary metabolites (map01110)

Comment:
- An iron protein. Oxidation of the O-methoxyphenol structure forms the methylenedioxy group of berberine.

History:
- EC 1.21.3.2 created 1989 as EC 1.1.3.26, transferred 2002 to EC 1.21.3.2

References:
- Rueffer M and Zenk MH. Berberine synthesis, the methylenedioxy group forming enzyme in berberine synthesis. Tetrahedron Lett 26:201-202 (1985)
